The BMPR2 signaling pathway illustrating the potential canonical (green) and noncanonical (grey, blue) targets that can be activated
Consequences of BMPR2 Deficiency in the Pulmonary Vasculature and Beyond: Contributions to Pulmonary Arterial Hypertension. Adam Andruska, et al. Int J Mol Sci. 2018 Sep;19(9):2499. PMC6165502, F1

A schematic representation of the BMPR2 signaling pathway illustrating the potential canonical (green) and noncanonical (grey, blue) targets that can be activated. Note that downstream signaling targets are influenced by the combination of type 1 and type 2 receptors as well as the ligand. ActR = activin Receptor; Akt = protein kinase b; ALK = activin-like receptor; BMP = bone morphogenetic protein; BMPR = Bone Morphogenetic Protein Receptor; BRE = BMP response element; c-Src = proto-oncogene tyrosine-protein kinase Src; CLIC4 = chloride intracellular channel 4; Dvl = Dishevelled; Erk = extracellular signal-regulated kinase; FKBP1A = FK binding protein 1A; GSK3-β = glycogen synthase kinase 3-β; ID = Inhibitor of differentiation; JNK = c-Jun N-terminal kinase; LIMK = Lin11, Isl-1, and Mec-3 domain kinase; MAPK = Mitogen-activated protein kinase; PI3K = Phosphoinositide 3-kinase; PPARγ = peroxisome proliferator-activated receptor gamma; Rac1 = Ras-related C3 botulinum toxin substrate 1; RAGE = receptor for advanced glycation end products; RhoA = Ras homolog gene family, member A; SMAD = Mothers against decapentaplegic; SMURF = SMAD-specific E3 ubiquitin protein ligase; Tak1 = Transforming growth factor-β activated kinase 1; VEGFR3 = Vascular endothelial growth factor receptor 3.

Text mining of the figure suggests these Homo sapiens genes: BMPR1B, ACTR1A, BMP2, BMPR2, FKBP1A, CLIC4, SMURF2, SMURF1, SMAD5, SMAD1, ID1, ID2, ID3, RHOA, RAC1
